Emetine
Chlorocebus aethiops, Comparative Toxicogenomics Database, MeSH D004640

Effects on cell and tissue processes:
- Emetine results in decreased viral life cycle, in Vero Cells (PMID 30918074)
